CellML model: Computational modeling of cardiovascular response to orthostatic stress

Publication: PMID 11842064

This CellML model runs in both COR and PCEnv to reproduce the published results. The units have been checked and they balance. This is a lumped parameter model for cardiac activation based on the work of Heldt et al. 2002. This CellMl model represents the whole heart (all four chambers) connected to a lumped parameter model of the circulatory system including systemic circulation, a coronary circulation, and a pulmonary circulation. The model and results are exactly the same as the JSim model of the same name.
ABSTRACT: The objective of this study is to develop a model of the cardiovascular system capable of simulating the short-term (less than or equal to 5 min) transient and steady-state hemodynamic responses to head-up tilt and lower body negative pressure. The model consists of a closed-loop lumped-parameter representation of the circulation connected to set-point models of the arterial and cardiopulmonary baroreflexes. Model parameters are largely based on literature values. Model verification was performed by comparing the simulation output under baseline conditions and at different levels of orthostatic stress to sets of population-averaged hemodynamic data reported in the literature. On the basis of experimental evidence, we adjusted some model parameters to simulate experimental data. Orthostatic stress simulations are not statistically different from experimental data (two-sided test of significance with Bonferroni adjustment for multiple comparisons). Transient response characteristics of heart rate to tilt also compare well with reported data. A case study is presented on how the model is intended to be used in the future to investigate the effects of post-spaceflight orthostatic intolerance.
The original paper reference is cited below:
Computational modeling of cardiovascular response to orthostatic stress, T. Heldt, E.B. Shim, R.D. Kamm, and R.G. Mark, 2002, Journal of Applied Physiology , 92, 1239-1254. PubMed ID: 11842064

Component lpc
  hrf = 60 / HR
  beattime = t - floor(t / hrf) * hrf
  Tsv = TsvK * sqrt(1 * 1 / HR) * 7.74597
  Tsa = TsaK * sqrt(1 / HR) * 7.74597
  trelv = beattime - PRint
  trela = beattime
  yla = {(1 - cos(pi * trela / Tsa)) / 2 if trela >= 0 and trela <= Tsa; (1 + cos(2 * pi * (trela - Tsa) / Tsa)) / 2 if trela < 1.5 * Tsa and trela >= Tsa; otherwise 0}
  yra = yla
  ylv = {(1 - cos(pi * trelv / Tsv)) / 2 if trelv >= 0 and trelv <= Tsv; (1 + cos(2 * pi * (trelv - Tsv) / Tsv)) / 2 if trelv < 1.5 * Tsv and trelv >= Tsv; otherwise 0}
  yrv = ylv
  Era = (Emaxra - Eminra) * yra + Eminra
  Erv = (Emaxrv - Eminrv) * yrv + Eminrv
  Ela = (Emaxla - Eminla) * yla + Eminla
  Elv = (Emaxlv - Eminlv) * ylv + Eminlv
  d(Faod)/dt = (Paodc - Faod * Raod - Psap) / Laod
  d(Faop)/dt = (Paopc - Faop * Raop * 16.6667 - Paodc) / Laop * 0.06
  Fcorao = (Pcoraoc - Pcoreac) / Rcorao
  Fcorcap = (Pcorcapc - Pcorsvc) / Rcorcap
  Fcorea = (Pcoreac - Pcorlac) / Rcorea
  Fcorev = (Pcorevc - Prac) / Rcorev
  Fcorla = (Pcorlac - Pcorsac) / Rcorla
  Fcorlv = (Pcorlvc - Pcorevc) / Rcorlv
  Fcorsa = (Pcorsac - Pcorcapc) / Rcorsa
  Fcorsv = (Pcorsvc - Pcorlvc) / Rcorsv
  Fcrb = (Paodc - Pvcc) / Rcrb
  Fla = {(Plac - Plvc) / Rla if Plac > Plvc; otherwise 0}
  Flv = {(Plvc - Paopc) / Rav if Plvc > Paopc; otherwise 0}
  Fpa = (Ppac - Ppcc) / Rpa
  d(Fpad)/dt = (Ppadc - Ppac - Fpad * Rpad) / Lpad
  d(Fpap)/dt = (Ppapc - Ppadc - Fpap * Rpap * 16.6667) / Lpa * 0.06
  Fpc = (Ppcc - Ppvc) / Rpc
  Fps = (Ppac - Ppvc) / Rps
  Fpv = (Ppvc - Plac) / Rpv
  Fra = {(Prac - Prvc) / Rra if Prac > Prvc; otherwise 0}
  Frv = {(Prvc - Ppapc) / Rpuv if Prvc > Ppapc; otherwise 0}
  Fsa = (Psa - Psc) / Rsa
  Fsap = (Psap - Psa) / Rsap
  Fsc = (Psc - Psv) / Rsc
  Fsv = (Psv - Pvcc) / Rsv
  Fvc = (Pvcc - Prac) / Rvc
  d(MAP)/dt = (Psa - MAP) / COtau
  P_QRSwave = {5 if t > beattime and t < beattime + 0.02; 10 if t > beattime + PRint and t < beattime + PRint + 0.02; otherwise 0}
  Paod = Paodc - Pbs
  Paodc = (Rtaod * Rcrb * Faop - Rtaod * Rcrb * Faod * 0.06 + Vaod * Rcrb / Caod * 0.06 - Rcrb * Px2 / (exp(Vaod / Vx8) - 1) * 0.06 + Pvcc * Rtaod * 0.06) / (Rcrb + Rtaod) * 16.6667
  Paop = Paopc - Pplc
  d(Paopc)/dt = (Flv - d(Vaop)/dt - Faop * 16.6667 - Fcorao) * (1 / Ccorao + Px2 / 1 * exp(Vcorao / Vx1) / (exp(Vcorao / Vx1) - 1)^2)
  Pcorao = Paop
  Pcoraoc = Paopc
  Pcorcap = Vcorcap / Ccorcap - Px1 * 1 / (exp(Vcorcap / Vx1) - 1)
  Pcorcapc = Pcorcap + Pcorisfc
  Pcorea = Vcorea / Ccorea - Px1 * 1 / (exp(Vcorea / Vx1) - 1)
  Pcoreac = Pcorea + Ppcdc
  Pcorev = Vcorev / Ccorev - Px2 * 1 / (exp(Vcorev / Vx8) - 1)
  Pcorevc = Pcorev + Ppcdc
  Pcorisfc = abs((Plvc - Ppcdc) / 2)
  Pcorla = Vcorla / Ccorla - Px1 * 1 / (exp(Vcorla / Vx1) - 1)
  Pcorlac = Pcorla + Pcorisfc
  Pcorlv = Vcorlv / Ccorlv - Px1 * 1 / (exp(Vcorlv / Vx1) - 1)
  Pcorlvc = Pcorlv + Ppcdc
  Pcorsa = Vcorsa / Ccorsa - Px1 * 1 / (exp(Vcorsa / Vx1) - 1)
  Pcorsac = Pcorsa + Pcorisfc
  Pcorsv = Vcorsv / Ccorsv - Px1 * 1 / (exp(Vcorsv / Vx1) - 1)
  Pcorsvc = Pcorsv + Ppcdc
  Pla = (Vla - Vlar) * Ela - Px2 * 1 / (exp(Vla / Vx8) - 1)
  Plac = Pla + Ppcdc
  Plv = (Vlv - Vlvr) * Elv - Px2 * 1 / (exp(Vlv / Vx8) - 1)
  Plvc = Plv + Ppcdc
  Ppa = Vpa / Cpa - Px2 * 1 / (exp(Vpa / Vx8) - 1)
  Ppac = Ppa + Pplc
  Ppad = Ppadc - Pplc
  Ppadc = d(Vpad)/dt * Rtpad + Pplc + Vpad / Ctpad - Px2 * 1 / (exp(Vpad / Vx8) - 1)
  Ppap = Ppapc - Pplc
  Ppapc1 = (Rpuv * Vpap / Ctpap - Rpuv * Px2 * 1 / (exp(Vpap / Vx8) - 1) + Prvc * Rtpap - Rpuv * Rtpap * Fpap * 16.6667 + Pplc * Rpuv) / (Rtpap + Rpuv)
  Ppapc2 = Vpap / Ctpap + Pplc - Rtpap * Fpap * 16.6667 - Px2 * 1 / (exp(Vpap / Vx8) - 1)
  Ppapc = {Ppapc1 if Prvc > Ppapc1; otherwise Ppapc2}
  Ppc = Vpc / Cpc - Px2 * 1 / (exp(Vpc / Vx8) - 1)
  Ppcc = Ppc + Pplc
  Ppcd = K_pcd * exp((Vpcd - Vpcd_o) / phi_pcd) - Px2 * 1 / (exp(Vpcd / Vx75) - 1)
  Ppcdc = Ppcd + Pplc
  Ppl = Pplc - Pbs
  Ppv = Vpv / Cpv - Px2 * 1 / (exp(Vpv / Vx8) - 1)
  Ppvc = Ppv + Pplc
  Pra = (Vra - Vrar) * Era - Px2 * 1 / (exp(Vra / Vx8) - 1)
  Prac = Pra + Ppcdc
  Prv = (Vrv - Vrvr) * Erv - Px2 * 1 / (exp(Vrv / Vx8) - 1)
  Prvc = Prv + Ppcdc
  Psa_a = Kc * log10((Vsa - Vsa_o) / Do + 1)
  Psa = F_vaso * Psa_a + (1 - F_vaso) * Psa_p
  Psa_p = Kp1 * exp(tau_p * (Vsa - Vsa_o)) + Kp2 * (Vsa - Vsa_o)^2
  Psap = Vsap / Csap - Px2 * 1 / (exp(Vsap / Vx8) - 1)
  Psc = Vsc / Csc - Px2 * 1 / (exp(Vsc / Vx8) - 1)
  Psv = Kv * log10(Vmax_sv / Vsv - 0.99) * (-1)
  PulArtVol = Vpap + Vpad + Vpa
  PulVenVol = Vpv
  Pvc = {D2 + K2 * exp(Vo / Vmin_vc) + K1 * (Vvc - Vo) / 1 - Px2 / (exp(Vvc / Vx8) - 1) if Vvc > Vo; otherwise D2 + K2 * exp(Vvc / Vmin_vc) - Px2 / (exp(Vvc / Vx8) - 1)}
  Pvcc = Pvc + Pplc
  Rsa = Rsao + Kr * exp(4 * F_vaso) + Kr * (Vsa_max / Vsa)^2
  Rvc = KR * (Vmax_vc / Vvc)^2 + Ro
  SV = COutput / HR * 60
  SysArtVol = Vaop + Vaod + Vsa + Vsap
  SysVenVol = Vsv + Vvc
  VBcirc = Vtot - perifl
  d(Vaod)/dt = (Faop - Faod * 0.06 - Fcrb * 0.06) * 16.6667
  d(Vaop)/dt = (Paopc - Vaop / Caop + Px2 * 1 / (exp(Vaop / Vx8) - 1)) / Rtaop
  d(Vcorao)/dt = Flv - d(Vaop)/dt - Faop * 16.6667 - Fcorao
  d(Vcorcap)/dt = Fcorsa - Fcorcap
  Vcorcirc = Vcorao + Vcorea + Vcorla + Vcorsa + Vcorcap + Vcorsv + Vcorlv + Vcorev
  d(Vcorea)/dt = Fcorao - Fcorea
  d(Vcorev)/dt = Fcorlv - Fcorev
  d(Vcorla)/dt = Fcorea - Fcorla
  d(Vcorlv)/dt = Fcorsv - Fcorlv
  d(Vcorsa)/dt = Fcorla - Fcorsa
  d(Vcorsv)/dt = Fcorcap - Fcorsv
  d(Vla)/dt = Fpv - Fla
  Vlar = (1 - yla) * (Vlard - Vlars) + Vlars
  d(Vlv)/dt = Fla - Flv
  Vlvr = (1 - ylv) * (Vlvrd - Vlvrs) + Vlvrs
  d(Vpa)/dt = Fpad - Fps - Fpa
  d(Vpad)/dt = (Fpap - Fpad * 0.06) * 16.6667
  d(Vpap)/dt = Frv - Fpap * 16.6667
  d(Vpc)/dt = Fpa - Fpc
  Vpcd = Vrv + Vra + Vlv + Vla + perifl + Vmyo + Vcorcirc
  d(Vpv)/dt = Fpc + Fps - Fpv
  d(Vra)/dt = Fvc - Fra + Fcorev
  Vrar = (1 - yra) * (Vrard - Vrars) + Vrars
  d(Vrv)/dt = Fra - Frv
  Vrvr = (1 - yrv) * (Vrvrd - Vrvrs) + Vrvrs
  d(Vsa)/dt = Fsap - Fsa
  d(Vsap)/dt = Faod - Fsap
  d(Vsc)/dt = Fsa - Fsc
  d(Vsv)/dt = Fsc - Fsv
  Vtot = Vra + Vrv + Vpap + Vpad + Vpa + Vpc + Vpv + Vla + Vlv + Vaop + Vaod + Vsa + Vsap + Vsc + Vsv + Vvc + perifl + Vcorcirc
  d(Vvc)/dt = Fsv + Fcrb - Fvc